EC 1.1.99 (BRENDA)
MetaCyc pathways: 4-nitrotoluene degradation II; anditomin biosynthesis; astaxanthin biosynthesis (flowering plants); citronellol degradation; cuticular wax biosynthesis; ecdysone and 20-hydroxyecdysone biosynthesis; gamma-coniciene and coniine biosynthesis; octane oxidation; pyrroloquinoline quinone biosynthesis